Type: peptide

Targets:
NK1 receptor [Tacr1] (antagonist; pEC50 5.5; rat; Inhibition of histamine release from peritoneal mast cells.; PMID 1702895)
NK1 receptor (antagonist; pA2 7.0-8.1; guinea pig; PMID 1693780, 1702895)
NK1 receptor (antagonist; pIC50 8.2; rabbit; Measuring inhibition of contraction of the rabbit iris sphincter.; PMID 1693780)

Ligand: spantide II